MNXR154827: Efflux of atorvastatin acid by P-gp from the enterocytes into lumen

Reaction: Atorvastatin-acid [side 1] + H(+) [side 2] + ADP [side 2] + phosphate [side 2] = Atorvastatin-acid [side 2] + ATP [side 2] + H2O [side 2]
Mass and charge balanced. Transport between compartments.
Compounds:
- Atorvastatin-acid (MNXM1368376; biggM:atvacid), C33H35FN2O5, charge 0, SMILES CC(C)C1=C(C(=O)NC2=CC=CC=C2)C(C2=CC=CC=C2)=C(C2=CC=C(F)C=C2)N1CCC(O)CC(O)CC(=O)O
- H(+) (MNXM1; mnx:PROTON), H, charge 1, SMILES [H+]
- ADP (MNXM40333; chebi:456216), C10H12N5O10P2, charge -3, SMILES NC1=NC=NC2=C1N=CN2[C@@H]1O[C@H](COP(=O)([O-])OP(=O)([O-])[O-])[C@@H](O)[C@H]1O
- phosphate (MNXM9; chebi:43474), HO4P, charge -2, SMILES [H]OP(=O)([O-])[O-]
- ATP (MNXM3; chebi:30616), C10H12N5O13P3, charge -4, SMILES NC1=NC=NC2=C1N=CN2[C@@H]1O[C@H](COP(=O)([O-])OP(=O)([O-])OP(=O)([O-])[O-])[C@@H](O)[C@H]1O
- H2O (WATER; mnx:WATER), H2O, charge 0, SMILES [H]O[H]

The same reaction in each source database:
- BiGG ATVACIDtu (Efflux of atorvastatin acid by P-gp from the enterocytes into lumen): ADP C10H12N5O10P2 [cytosol] + H+ [cytosol] + Phosphate [cytosol] + Atorvastatin-acid [extracellular] = ATP C10H12N5O13P3 [cytosol] + H2O H2O [cytosol] + Atorvastatin-acid [cytosol]
- VMH ATVACIDtu: Water [cytosol] + ATP [cytosol] + atorvastatin-acid [cytosol] => h [cytosol] + ADP [cytosol] + hydrogenphosphate [cytosol] + atorvastatin-acid [extracellular]
